Terpenoid backbone biosynthesis in an organism that the file does not name
Subsystem of OptFlux repository model iAL1006, a genome-scale metabolic model of an organism that the file does not name. It holds 11 reactions and 12 genes.

- (R)-mevalonate_C6H12O4 + ATP_C10H16N5O13P3 => ADP_C10H15N5O10P2 + (R)-5-phosphomevalonate_C6H13O7P in the cytosol. ATP:(R)-mevalonate 5-phosphotransferase (EC 2.7.1.36), encoded by Pc13g07140.
- ATP_C10H16N5O13P3 + (R)-5-phosphomevalonate_C6H13O7P => ADP_C10H15N5O10P2 + (R)-5-diphosphomevalonate_C6H14O10P2 in the cytosol. ATP:(R)-5-phosphomevalonate phosphotransferase (EC 2.7.4.2), encoded by Pc21g10310.
- ATP_C10H16N5O13P3 + (R)-5-diphosphomevalonate_C6H14O10P2 => phosphate_H3O4P + ADP_C10H15N5O10P2 + isopentenyl diphosphate_C5H12O7P2 + CO2_CO2 in the cytosol. ATP:(R)-5-diphosphomevalonate carboxy-lyase (adding ATP; isopentenyl-diphosphate-forming) (EC 4.1.1.33), encoded by Pc22g18320.
- geranyl diphosphate_C10H20O7P2 + isopentenyl diphosphate_C5H12O7P2 => 2-trans,6-trans-farnesyl diphosphate_C15H28O7P2 + diphosphate_H4O7P2 in the cytosol. geranyl-diphosphate:isopentenyl-diphosphate geranyltrans-transferase (EC 2.5.1.10), encoded by Pc21g15240 or Pc13g12220.
- 2-trans,6-trans-farnesyl diphosphate_C15H28O7P2 + isopentenyl diphosphate_C5H12O7P2 => geranylgeranyl diphosphate_C20H36O7P2 + diphosphate_H4O7P2 in the cytosol. trans,trans-farnesyl-diphosphate:isopentenyl-diphosphate farnesyltranstransferase (EC 2.5.1.29), encoded by Pc13g12220.
- geranylgeranyl diphosphate_C20H36O7P2 + isopentenyl diphosphate_C5H12O7P2 => diphosphate_H4O7P2 + all-trans-polyprenyl diphosphate_C10H20O7P2 in the cytosol. geranylgeranyl-diphosphate:isopentenyl-diphosphate transtransferase (EC 2.5.1.82), encoded by Pc20g07830.
- dimethylallyl diphosphate_C5H12O7P2 + isopentenyl diphosphate_C5H12O7P2 => geranyl diphosphate_C10H20O7P2 + diphosphate_H4O7P2 in the cytosol. dimethylallyl-diphosphate:isopentenyl-diphosphate dimethylallyltranstransferase (EC 2.5.1.1), encoded by Pc21g15240 or Pc13g12220.
- isopentenyl diphosphate_C5H12O7P2 <=> dimethylallyl diphosphate_C5H12O7P2 in the cytosol. isopentenyl-diphosphate delta3-delta2-isomerase (EC 5.3.3.2), encoded by Pc21g21730.
- (R)-mevalonate_C6H12O4 + 2 NADP(+)_C21H28N7O17P3 + coenzyme A_C21H36N7O16P3S <=> (S)-3-hydroxy-3-methylglutaryl-CoA_C27H44N7O20P3S + 2 NADPH_C21H30N7O17P3 in the cytosol. (R)-mevalonate:NADP+ oxidoreductase (CoA acylating) (EC 1.1.1.34), encoded by Pc18g05230 or Pc16g05060.
- coenzyme A_C21H36N7O16P3S + (S)-3-hydroxy-3-methylglutaryl-CoA_C27H44N7O20P3S <=> H2O_H2O + acetoacetyl-CoA_C25H40N7O18P3S + acetyl-CoA_C23H38N7O17P3S in the cytosol. acetyl-CoA:acetoacetyl-CoA C-acetyltransferase (thioester-hydrolysing, carboxymethyl-forming) (EC 2.3.3.10), encoded by Pc12g01730 or Pc18g01450.
- acetoacetyl-CoA_C25H40N7O18P3S + coenzyme A_C21H36N7O16P3S <=> 2 acetyl-CoA_C23H38N7O17P3S in the cytosol. acetyl-CoA:acetyl-CoA C-acetyltransferase (EC 2.3.1.9), encoded by Pc22g00420.